EC 1.2.4.4: 3-methyl-2-oxobutanoate dehydrogenase (2-methylpropanoyl-transferring) (BRENDA) (part 4 of 6)
Reaction: 3-methyl-2-oxobutanoate + [dihydrolipoyllysine-residue (2-methylpropanoyl)transferase] lipoyllysine = [dihydrolipoyllysine-residue (2-methylpropanoyl)transferase] S-(2-methylpropanoyl)dihydrolipoyllysine + CO2

Specific activity:
- assay method; Bos taurus [Chuang 1988]
- decarboxylation activity, 30°C; Homo sapiens [Li 2004]
- 0.0582 µmol/min/mg; Bos taurus [Danner 1979]
- 0.82 µmol/min/mg; Saccharomyces cerevisiae [Sinclair 1993, Dickinson 2000]
- 10.1 µmol/min/mg; Pseudomonas putida [Sokatch 1981]
- 12 µmol/min/mg; Bos taurus [Pettit 1978]
- 26 µmol/min/mg; Pseudomonas putida [Hester 1995]
- 3.19 µmol/min/mg; Rattus norvegicus [Odessey 1982]
- 3.2 µmol/min/mg; Oryctolagus cuniculus [Paxton 1982]
- 38 µmol/min/mg (E1 component expressed in Escherichia coli); Pseudomonas putida [Hester 1995]
- 5.5 µmol/min/mg (multienzyme complex); Bos taurus [Danner 1988]
- 7.46 µmol/min/mg; Rattus norvegicus [Shimomura 1987]
- 8.8 µmol/min/mg (multienzyme complex); Bos taurus [Pettit 1988]

Function:
- malfunction (Caenorhabditis elegans with deficiency in enzyme function manifests larval arrest and embryonic lethal phenotypes); Caenorhabditis elegans [Jia 2016]
- malfunction (maple syrup urine disease is an autosomal recessive metabolic disorder resulting from a deficiency in the branched-chain alpha-keto acid dehydrogenase complex); Mus musculus [Skvorak 2009a]
- malfunction (maple syrup urine disease is an inborn error of metabolism of the branched chain alpha-ketoacid dehydrogenase complex); Mus musculus [Skvorak 2009b]
- malfunction (maple syrup urine disease results from genetic enzyme defects, which lead to accumulation of toxic levels of branched chain amino acids and branched-chain alpha-keto acids that result in brain swelling); Rattus norvegicus [Cole 2012]
- metabolism (the branched-chain alpha-ketoacid dehydrogenase complex (BCKDC) is a multisubunit complex of enzymes which catalyzes the oxidative decarboxylation of branched short chain alpha-ketoacids and function in the TCA cycle as key enzymes. Among them, the branched-chain 2-oxo acid dehydrogenase, 2-oxoisovalerate dehydrogenase, plays an essential role in the TCA cycle); Thermus thermophilus [Song 2015]
- physiological function (branched-chain amino acids are metabolized within both the vasculature and neurons in the human brain. Glutamate dehydrogenase isozymes, branched-chain aminotransferase and the branched-chain alpha-ketoacid dehydrogenase proteins may operate in conjunction with astrocytic glutamate transporters and glutamine synthetase to regulate the availability of glutamate); Homo sapiens [Hull 2018]
- physiological function (branched-chain fatty acids make up 50% of membrane fatty acids in wild-type but only 31% in the branched-chain alpha-keto acid dehydrogenase BKD-deficient mutant. Branched-chain fatty acids level is about 80% in the pyruvate dehydrogenase PDH-deficient strain and 38% in the BKD:pruvate dehydrogenase-deficient strain. BKD-deficient mutants show decreased membrane fluidity,while the PDH-deficient mutant shows increased membrane fluidity. The BKD- and PDH-deficient strains grow slower and the BKD:PDH-deficient strain grows slowest at 37°C. The BKD-deficient strain produces higher levels of staphyloxanthin. The PDH-deficient and BKD:PDH-deficient strains produce very little staphyloxanthin. The BKD-deficient strain shows increased susceptibility to daptomycin); Staphylococcus aureus [Singh 2018]

Expression:
- mRNA expression is not upregulated by bezafibrate treatment; Rattus norvegicus [Knapik-Czajka 2013]
- down-regulated (the total amount of hepatic enzyme is significantly decreased in diet-induced obesity rats); Rattus norvegicus [Kadota 2013]
- down-regulated (total BCKDC activity and protein abundance of E1alpha, E1beta, and E2 subunits are markedly lower in Otsuka Long-Evans Tokushima Fatty (OLETF) than in Long-Evans Tokushima Otsuka (LETO) rats at 8 and 25 weeks of age. In addition, hepatic BCKDC activity and protein amounts are significantly decreased in LETO rats aged 25 weeks than in LETO rats aged 8 weeks. In skeletal muscle, subunits E1beta and E2 proteins are significantly reduced in OLETF rats); Rattus norvegicus [Bajotto 2009]
- up-regulated (donor hepatocytes expressing wild type BCKDH engrafted into intermediate maple syrup urine disease recipient liver, increase liver BCKDH activity. Hepatocyte transplantation increases liver BCKDH activity 14.36% of control activity); Mus musculus [Skvorak 2009b]
- up-regulated (in skeletal muscle, subunits E1alpha protein is significantly reduced in OLETF rats); Rattus norvegicus [Bajotto 2009]

Localisation:
- mitochondrion; Bos taurus, Rattus norvegicus, Homo sapiens, Mus musculus [Pettit 1988, Danner 1988, Beggs 1988, Johnson 1972, Parker 1978a, Pettit 1978, Danner 1979, Paxton 1986, Paul 1982, Danner 1980, Parker 1978c, Shiraki 2005, Naik 2002, Chang 2002, Naik 2004, Wynn 2004, Mersey 2005, Shimomura 2006, Islam 2007, Li 2007, Skvorak 2009a, Bajotto 2009, Skvorak 2009b, Knapik-Czajka 2021]
- mitochondrion (inner membrane matrix compartment); Bos taurus [Reed 1985]
- peroxisome; Vigna radiata [Gerbling 1988]

Source tissue:
- not detected in astrocytes and Bergmann glia cells; Rattus norvegicus [Cole 2012]
- adipose (fetal and maternal); Ovis aries [Goodwin 1987]
- adipose tissue; Homo sapiens [Brosnan 2006]
- blood; Homo sapiens [Kang 2008]
- brain; Homo sapiens, Mus musculus [Brosnan 2006, Skvorak 2009a]
- brain (predominantly in neuropil and neurons throughout the brain); Homo sapiens [Hull 2018]
- C2C12 cell; Mus musculus [Nakai 2006]
- cerebellum; Rattus norvegicus [Cole 2012]
- cerebral cortex; Rattus norvegicus [Cole 2012]
- heart; Bos taurus, Rattus norvegicus, Mus musculus [Reed 1985, Beggs 1988, Paxton 1986, Paul 1982, Skvorak 2009a, Knapik-Czajka 2021]
- heart (lowest activity); Homo sapiens [Brosnan 2006]
- heart (only a minor proportion of branched-chain 2-oxoacid dehydrogenase complex is active in mitochondria freshly prepared from rat heart); Rattus norvegicus [Parker 1978b]
- HEK-293 cell; Homo sapiens [Mersey 2005]
- hepatocyte; Rattus norvegicus [Harris 1988]
- hippocampus; Rattus norvegicus [Cole 2012]
- hypocotyl; Vigna radiata [Gerbling 1988]
- hypothalamus; Rattus norvegicus [Cole 2012]
- intestine; Homo sapiens [Brosnan 2006]
- kidney; Bos taurus, Rattus norvegicus, Homo sapiens, Mus musculus [Reed 1985, Randle 1987, Pettit 1988, Cook 1988, Pettit 1978, Paxton 1986, Paul 1982, Odessey 1982, Brosnan 2006, Matsumoto 2010, Skvorak 2009a]
- kidney (fetal and maternal); Ovis aries [Goodwin 1987]
- leaf (activity increases when plants are placed in the dark, expression is strongly associated with the progression of leaf senescence); Arabidopsis thaliana [Fujiki 2000]
- liver; Rattus norvegicus, Bos taurus, Oryctolagus cuniculus, Homo sapiens, Mus musculus [Randle 1987, Nobukuni 1990, Lau 1990, Chuang 1988, Paxton 1988, Danner 1988, Beggs 1988, Johnson 1972, Parker 1978a, Ono 1987, Shimomura 1987, Paxton 1986, Morrison 1983, Paxton 1982, Paul 1982, Danner 1980, Parker 1978c, Shiraki 2005, Murakami 2005, Brosnan 2006, Shimomura 2006, Islam 2007, Matsumoto 2010, Skvorak 2009a, Bajotto 2009]
- liver; further papers [Skvorak 2009b, Knapik-Czajka 2013, Knapik-Czajka 2014, Kadota 2013]
- liver (elevated in tumour-bearing animals); Rattus norvegicus [Argiles 1989]
- liver (fetal and maternal); Ovis aries [Goodwin 1987]
- muscle; Rattus norvegicus, Mus musculus [Ono 1987, Paxton 1986, Paul 1982, Skvorak 2009a, Tso 2013]
- muscle (elevated in tumour-bearing animals); Rattus norvegicus [Argiles 1989]
- muscle (fetal and maternal); Ovis aries [Goodwin 1987]
- muscle (skeletal muscle); Ovis aries [Goodwin 1987]
- neuron; Rattus norvegicus, Homo sapiens [Cole 2012, Hull 2018]
- placenta (fetal and maternal); Ovis aries [Goodwin 1987]
- skeletal muscle; Homo sapiens, Rattus norvegicus [Shimomura 2006, Matsumoto 2010, Bajotto 2009]
- skeletal muscle (highest activity); Homo sapiens [Brosnan 2006]
- small intestine; Rattus norvegicus [Matsumoto 2010]
- spinal cord; Rattus norvegicus [Cole 2012]
- spleen; Rattus norvegicus [Matsumoto 2010]
- vascular endothelial cell; Homo sapiens [Hull 2018]

Post-translational modification:
- limited proteolytic analysis of E1b component, overview; Homo sapiens [Li 2004]
- phosphoprotein (branched-chain alpha-ketoacid dehydrogenase multienzyme complex BCKDC which is regulated by phosphorylation of component E1b, residue Ser292 of the alpha-domain, the phosphorylated recombinant E1b component shows highly reduced activity compared to the nonphosphorylated one); Homo sapiens [Wynn 2004]

Variants:
- complete deletion of the bkdR open reading frame, produces fewer spores or the spores have reduced viability, is apparently not complemented in trans by the wild-type allele, is able to utilize leucine as sole carbon source and has no detectable growth defect, bkdR gene product acts as a repressor, rather than an activator of transcription; Streptomyces coelicolor [Sprusansky 2005]
- construction of transgenic Arabidopsis thaliana plants overexpressing the branched-chain alpha-keto acid dehydrogenase multienzyme complex BCKDC in chloroplasts via Agrobacterium tumefaciens transformation under control of the CaMV 35S promotor, accumulation of branched-chain acyl-CoAs and alteration of free amino acid composition in seeds, overview; Pseudomonas putida [Li 2003]
- enzyme complex regulation by reversible phosphorylation is impaired in component E1b S292 and S302 mutants, no or residual acylation of the lipoic acid-bearing domain of component E2b, overview; Homo sapiens [Wynn 2004]
- hE1b-Tyr113Phe mutant, specifically affects the decarboxylation reaction, thiamine diphosphate appears hyperactive, is prone to paracatalytic inactivation; Homo sapiens [Machius 2006]
- missense mutation in E1b subunits that cause maple syrup urine disease: R114W-alpha, T166M-alpha, R220W-alpha. N222S-alpha. M64T-alpha. G204S-alpha. A208T-alpha. T265R-alpha, I281T-alpha, N126Y-beta, Q145K-alpha, H156R-beta, A209D-alpha, A240P-alpha. G245R-alpha, R252H-alpha, F364C-alpha, Y368C-alpha and Y393N-alpha; Homo sapiens [Aevarsson 2000]
- the hybrid E1b heterotetramer carrying one wild type, one S292Qalpha subunit, and two wild type beta subunits contains only one functional active site and exhibits nearly 40% of the wild type activity; Homo sapiens [Li 2007]
- D108N (less thermostable than wild type enzyme); Homo sapiens [Li 2007]
- D200A (less thermostable than wild type enzyme); Homo sapiens [Li 2007]
- D200A/D108N (the mutant is defective in folding and assembly and as no detectable overall activity); Homo sapiens [Li 2007]
- D200N (less thermostable than wild type enzyme); Homo sapiens [Li 2007]
- D295A (site-directed mutagenesis of an alpha-subunit residue of component E1b, increased activity compared to the wild-type); Homo sapiens [Li 2004]
- D296A (inactive enzyme, no ability of component E1 apoenzyme to reconstitute with thiamine diphosphate); Rattus norvegicus [Hawes 1995]
- E198Q/D200N (the mutant is defective in folding and assembly and as no detectable overall activity); Homo sapiens [Li 2007]
- F364C (E1alpha-missense mutation in type IA maple syrup urine disease that causes the occurence of exclusively alpha,beta dimers); Homo sapiens [Wynn 1998]
- H146A (site-directed mutagenesis, mutation of a beta'-subunit residue, no reductive acylation activity, low decarboxylation activity); Homo sapiens [Wynn 2003]
- H147N (site-directed mutagenesis, mutation of a beta'-subunit residue, no reductive acylation activity, low decarboxylation activity); Homo sapiens [Wynn 2003]
- H291A (site-directed mutagenesis, mutation of a alpha-subunit residue, highly reduced activity compared to the wild-type E1b component); Homo sapiens [Wynn 2003]
- H291N (site-directed mutagenesis, mutation of a alpha-subunit residue, highly reduced activity compared to the wild-type E1b component); Homo sapiens [Wynn 2003]
- H291Q (site-directed mutagenesis, mutation of a alpha-subunit residue, highly reduced activity compared to the wild-type E1b component); Homo sapiens [Wynn 2003]
- H292A (inactive enzyme, no binding of thiamine diphosphate); Rattus norvegicus [Hawes 1995]
- R287A (site-directed mutagenesis of an alpha-subunit residue of component E1b, highly increased Km and reduced activity compared to the wild-type); Homo sapiens [Li 2004]
- R288A (inactive enzyme, no detectable phosphorylation); Rattus norvegicus [Hawes 1995]
- R301A (site-directed mutagenesis of an alpha-subunit residue of component E1b, increased Km and reduced activity compared to the wild-type); Homo sapiens [Li 2004]
- S292D (site-directed mutagenesis, mutation of a alpha-subunit residue of complex component E1b, reduced activity compared to the wild-type E1b component); Homo sapiens [Wynn 2004]
- S292E (site-directed mutagenesis, mutation of a alpha-subunit residue of complex component E1b, highly reduced activity compared to the wild-type E1b component); Homo sapiens [Wynn 2004]
- S292N (site-directed mutagenesis, mutation of a alpha-subunit residue of complex component E1b, reduced activity compared to the wild-type E1b component); Homo sapiens [Wynn 2004]
- S292Q (no activity); Homo sapiens [Li 2007]
- S292Q (site-directed mutagenesis, mutation of a alpha-subunit residue of complex component E1b, inactive mutant); Homo sapiens [Wynn 2004]
- S293A (10fold increased Km-value for 3-methyl-2-oxobutanoate, 2.8fold increased Km-value for 4-methyl-2-oxopentanoate, no change in Km-value for thiamine diphosphate); Rattus norvegicus [Hawes 1995]
- S293A (mutation in the alpha-subunit, nearly 12fold increase in Km-value, no inactivation after incubation with ATP); Rattus norvegicus [Zhao 1994]
- S293E (mutation in the alpha-subunit, completely inactive enzyme); Rattus norvegicus [Zhao 1994]
- S293E (no ability of the E1 apoenzyme to reconstitute with thiamine diphosphate); Rattus norvegicus [Hawes 1995]
- S293E/S303E (mutation in the alpha-subunit, no activity); Rattus norvegicus [Zhao 1994]
- S302A (site-directed mutagenesis, mutation of a alpha-subunit residue of complex component E1b, increased activity compared to the wild-type E1b component); Homo sapiens [Wynn 2004]
- S303A (mutation in the alpha-subunit, no effect upon enzyme activity); Rattus norvegicus [Zhao 1994]
- S303E (mutation in the alpha-subunit, no effect upon enzyme activity); Rattus norvegicus [Zhao 1994]
- S313A (twofold increase in Km-value but no change in turnover-number); Pseudomonas putida [Hester 1995]
- S315A (mutation has no effect on Km-value or turnover-number); Pseudomonas putida [Hester 1995]
- S319A (mutation has no effect on Km-value or turnover-number); Pseudomonas putida [Hester 1995]
- T265R (missense mutation in type IA maple syrup urine disease that causes the occurence of both alpha2beta2 tetramers and lower molecular weight species); Homo sapiens [Wynn 1998]
- Y300A (site-directed mutagenesis of an alpha-subunit residue of component E1b, increased Km and reduced activity compared to the wild-type); Homo sapiens [Li 2004]
- Y300F (site-directed mutagenesis of an alpha-subunit residue of component E1b, increased Km and reduced activity compared to the wild-type); Homo sapiens [Li 2004]
- Y368C (missense mutation in type IA maple syrup urine disease that causes the occurence of both alpha2beta2 tetramers and lower molecular weight species); Homo sapiens [Wynn 1998]
- Y393N (E1alpha-missense mutation in type IA maple syrup urine disease that causes the occurence of exclusively alpha,beta dimers); Homo sapiens [Wynn 1998]

Subunits:
- E1b component, analysis of structure-function-relationship, overview; Homo sapiens [Wynn 2004]
- E2 component is important for conformational stability of the branched chain alpha-ketoacid dehydrogenase multienzyme complex underlying the folding of the small beta-barrel of lipoic acid-bearing domain, overview, a reversible 2-step mechanism for interconversion of the enzyme from native to denatured state without stable or kinetic intermediates; Homo sapiens [Naik 2004]
- MW of the alpha subunit of the E1 component is 44394 Da, determined by SDS-PAGE; Streptomyces avermitilis [Denoya 1995]
- Y368C-alpha and T265R-alpha: missense mutation that cause the occurence of both alpha2beta2 tetramers and lower molecular weight species; Homo sapiens [Wynn 1998]
- Y393N-alpha and F364C-alpha: E1alpha-missense mutation that causes the occurence of exclusively alpha,beta dimers; Homo sapiens [Wynn 1998]
- alphax,betax, x * 46500 + x * 38500, SDS-PAGE; Rattus norvegicus [Shimomura 1987]
- alphax,betax, x * 478000 + x * 38000, SDS-PAGE; Saccharomyces cerevisiae [Sinclair 1993, Dickinson 2000]
- lipoamide dehydrogenase component of the holoenzyme complex is a dimer, the E2 component is composed of 24 subunits; Bos taurus [Randle 1987]
- lipoic acid-bearing domain of complex component E2: NMR secondary structure determination and analysis, a flattened beta-barrel formed by two 4-stranded antiparallel beta-sheets, loops connecting the beta-strands, tertiary fold, structure dynamics, complex component E2 structure, overview; Homo sapiens [Chang 2002]
- structure analysis, folding kinetics of the lipoic acid-bearing domain of enzyme complex component E2, a reversible 2-step mechanism for interconversion of the enzyme from native to denatured state without stable or kinetic intermediates, overview; Homo sapiens [Naik 2002]
- the lipoic acid-bearing domain LBD, amino acid residues 1-84, is part of the E2b complex component, which is part of the the branched-chain alpha-ketoacid dehydrogenase multienzyme complex BCKD; Homo sapiens [Wynn 2003]
- the multienzyme complex from bovine heart contains 4 times E1, 60 times E2 and 2 times E3; Bos taurus [Reed 1985]
- 24mer (E2 component); Homo sapiens [Naik 2004]
- heterotetramer (x-ray crystallography); Homo sapiens [Li 2007]
- homotetramer (4 * 19850, gel filtration); Pseudomonas putida [Madhusudhan 2000]
- homotetramer (4 * 20000, SDS-PAGE); Pseudomonas putida [Madhusudhan 2000]
- tetramer; Escherichia coli [Kumaran 2013]
- tetramer (E1 component); Homo sapiens [Naik 2004]
- tetramer (alpha2,beta2, 2 * 41000 + 2 * 36000, heart enzyme, SDS-PAGE); Bos taurus [Reed 1985]
- tetramer (alpha2,beta2, 2 * 45500 + 2 * 37500, wild-type enzyme, SDS-PAGE); Homo sapiens [Wynn 1998]
- tetramer (alpha2,beta2, 2 * 46000 + 2 * 35000, enzyme from kidney, SDS-PAGE); Bos taurus [Reed 1985, Randle 1987, Cook 1988]
- tetramer (alpha2,beta2, 2 * 46000 + 2 * 35000, enzyme from liver, SDS-PAGE); Bos taurus [Randle 1987]
- tetramer (alpha2,beta2, 2 * 46000 + 2 * 37000, SDS-PAGE); Rattus norvegicus [Randle 1987]
- tetramer (alpha2,beta2, 2 * 47000 + 2 * 37000, SDS-PAGE); Oryctolagus cuniculus [Randle 1987]
- tetramer (alpha2,beta2, MW of alpha is 45000 Da, expression of bkdA2 yields the 39000 Da form and the 37000 Da form of the beta-subunit, both forms of the E1 beta-subunit are produced in Pseudomonas putida, only the 39000 Da protein is produced in Escherichia coli, SDS-PAGE); Pseudomonas putida [Hester 1995]
- tetramer (component E1, organized in alpha2beta2-structure); Thermus thermophilus [Nakai 2004]

References:
[Reed 1985] Reed, L.J.; Damuni, Z.; Merryfield, M.L. Regulation of mammalian pyruvate and branched-chain alpha-keto acid dehydrogenase complexes by phosphorylation-dephosphorylation (1985), Curr. Top. Cell. Regul., 27, 41-49.
[Aevarsson 2000] Aevarsson, A.; Chuang, J.L.; Wynn, R.M.; Turley, S.; Chuang, D.T.; Hol, W.G.J. Crystal structure of human branched-chain alpha-ketoacid dehydrogenase and the molecular basis of multienzyme complex deficiency in maple syrup urine disease (2000), Structure, 8, 277-291.
[Randle 1987] Randle, P.J.; Patston, P.A.; Espinal, J. Branched-chain ketoacid dehydrogenase (1987), The Enzymes, 3rd Ed. (Boyer, P. D. , ed. ), 18, 97-121.
[Nobukuni 1990] Nobukuni, Y.; Mitsubuchi, H.; Endo, F.; Asaka, J.; Oyama, R.; Titani, K.; Matsuda, I. Isolation and characterization of a complementary DNA clone coding for the E1 beta subunit of the bovine branched-chain alpha-ketoacid dehydrogenase complex: complete amino acid sequence of the precursor protein and its proteolytic processing (1990), Biochemistry, 29, 1154-1160.
[Lau 1990] Lau, K.S.; Cooper, A.J.L.; Chuang, D.T. Inhibition of the bovine branched-chain 2-oxo acid dehydrogenase complex and its kinase by arylidenepyruvates (1990), Biochim. Biophys. Acta, 1038, 360-366.
[Harris 1988] Harris, R.A.; Kuntz, M.J.; Simpson, R. Inhibition of branched-chain alpha-keto acid dehydrogenase kinase by alpha-chloroisocaproate (1988), Methods Enzymol., 166, 114-123.
[Argiles 1989] Argiles, J.M.; Lopez-Soriano, F.J. Oxidation of branched-chain amino acids in tumor-bearing rats (1989), Biochem. Soc. Trans., 17, 1044-1045.
[Chuang 1988] Chuang, D.T. Assays for E1 and E2 components of the branched-chain keto acid dehydrogenase complex (1988), Methods Enzymol., 166, 146-154.
[Paxton 1988] Paxton, R. Branched-chain alpha-keto acid dehydrogenase and its kinase from rabbit liver and heart (1988), Methods Enzymol., 166, 313-320.
[Pettit 1988] Pettit, F.H.; Reed, L.J. Branched-chain alpha-keto acid dehydrogenase complex from bovine kidney (1988), Methods Enzymol., 166, 309-312.
[Cook 1988] Cook, K.G.; Yeaman, S.J. Purification, resolution, and reconstitution of branched-chain 2-keto acid dehydrogenase complex from bovine kidney (1988), Methods Enzymol., 166, 303-308.
[Danner 1988] Danner, D.J.; Heffelfinger, S.C. Isolation of branched-chain alpha-keto acid dehydrogenase as active complex from bovine liver (1988), Methods Enzymol., 166, 298-302.
[Beggs 1988] Beggs, M.; Randle, P.J. Activity of branched-chain 2-oxo acid dehydrogenase complex in rat liver mitochondria and in rat liver (1988), Biochem. J., 256, 929-934.
[Johnson 1972] Johnson, W.A.; Connelly, J.L. Cellular localization and characterization of bovine liver branched-chain -keto acid dehydrogenases (1972), Biochemistry, 11, 1967-1973.
[Parker 1978a] Parker, P.J.; Randle, P.J. Partial purification and properties of branched-chain 2-oxo acid dehydrogenase of ox liver (1978), Biochem. J., 171, 751-757.
[Pettit 1978] Pettit, F.H.; Yeaman, S.J.; Reed, L.J. Purification and characterization of branched chain alpha-keto acid dehydrogenase complex of bovine kidney (1978), Proc. Natl. Acad. Sci. USA, 75, 4881-4885.
[Danner 1979] Danner, D.J.; Katz Lemmon, S.; Besharse, J.C.; Elsas, L.J. Purification and characterization of branched chain alpha-ketoacid dehydrogenase from bovine liver mitochondria (1979), J. Biol. Chem., 254, 5522-5526.
[Sokatch 1981] Sokatch, J.R.; McCully, V.; Roberts, C.M. Purification of a branched-chain keto acid dehydrogenase from Pseudomonas putida (1981), J. Bacteriol., 148, 647-652.
[Ono 1987] Ono, K.; Hakozaki, M.; Kimura, A.; Kochi, H. Purification, resolution, and reconstitution of rat liver branched-chain alpha-keto acid dehydrogenase complex (1987), J. Biochem., 101, 19-27.
[Shimomura 1987] Shimomura, Y.; Paxton, R.; Ozawa, T.; Harris, R.A. Purification of branched chain alpha-ketoacid dehydrogenase complex from rat liver (1987), Anal. Biochem., 163, 74-78.
[Goodwin 1987] Goodwin, G.W.; Gibboney, W.; Paxton, R.; Harris, R.A.; Lemons, J.A. Activities of branched-chain amino acid aminotransferase and branched-chain 2-oxo acid dehydrogenase complex in tissues of maternal and fetal sheep (1987), Biochem. J., 242, 305-308.
[Paxton 1986] Paxton, R.; Scislowski, P.W.D.; Davis, E.J.; Harris, R.A. Role of branched-chain 2-oxo acid dehydrogenase and pyruvate dehydrogenase in 2-oxobutyrate metabolism (1986), Biochem. J., 234, 295-303.
[Morrison 1983] Morrison, E.Y.S.A.; Mullings, K. Isolation of a branched chain alpha-keto acid dehydrogenase from rabbit liver (1983), Biochim. Biophys. Acta, 755, 225-228.
[Paxton 1982] Paxton, R.; Harris, R.A. Isolation of rabbit liver branched chain alpha-ketoacid dehydrogenase and regulation by phosphorylation (1982), J. Biol. Chem., 257, 14433-14439.
[Paul 1982] Paul, H.S.; Adibi, S.A. Activation of hepatic branched chain alpha-keto acid dehydrogenase by a skeletal muscle factor (1982), J. Biol. Chem., 257, 12581-12588.
[Danner 1980] Danner, D.J.; Lemmon, S.K.; Elsas, L.J. Stabilization of mammalian liver branched-chain alpha-ketoacid dehydrogenase by thiamin pyrophosphate (1980), Arch. Biochem. Biophys., 202, 23-28.
[Gerbling 1988] Gerbling, H.; Gerhardt, B. Oxidative decarboxylation of branched-chain 2-oxo fatty acids by higher plant peroxisomes (1988), Plant Physiol., 88, 13-15.
[Parker 1978b] Parker, P.J.; Randle, P.J. Inactivation of rat heart branched-chain 2-oxoacid dehydrogenase complex by adenosine triphosphate (1978), FEBS Lett., 95, 153-156.
[Parker 1978c] Parker, P.J.; Randle, P.J. Branched chain 2-oxo-acid dehydrogenase complex of rat liver (1978), FEBS Lett., 90, 183-186.
[Sinclair 1993] Sinclair, D.A.; Dawes, I.W.; Dickinson, J.R. Purification and characterization of the branched chain alpha-ketoacid dehydrogenase complex from Saccharomyces cerevisiae (1993), Biochem. Mol. Biol. Int., 31, 911-922.
[Dickinson 2000] Dickinson, J.R. Branched-chain keto acid dehydrogenase of yeast (2000), Methods Enzymol., 324, 389-398.
[Denoya 1995] Denoya, C.D.; Fedechko, R.W.; Hafner, E.W.; McArthur, H.A.; Morgenstern, M.R.; Skinner, D.D.; Stutzman-Engwall, K.; Wax, R.G.; Wernau, W.C. A second branched-chain alpha-keto acid dehydrogenase gene cluster (bkdFGH) from Streptomyces avermitilis: its relationship to avermectin biosynthesis and the construction of a bkdF mutant suitable for the production of novel antiparasitic avermectins (1995), J. Bacteriol., 177, 3504-3511.
[Zhao 1994] Zhao, Y.; Hawes, J.; Popov, K.M.; Jaskiewicz, J.; Shimomura, Y.; Crabb, D.W.; Harris, R.A. Site-directed mutagenesis of phosphorylation sites of the branched chain alpha-ketoacid dehydrogenase complex (1994), J. Biol. Chem., 269, 18583-18587.
[Hester 1995] Hester, K.; Luo, J.; Burns, B.; Braswell, E.H.; Sokatch, J.R. Purification of active E1alpha2beta2 of Pseudomonas putida branched-chain-oxoacid dehydrogenase (1995), Eur. J. Biochem., 233, 828-836.
[Fujiki 2000] Fujiki, Y.; Sato, T.; Ito, M.; Watanabe, A. Isolation and characterization of cDNA clones for the E1beta and E2 subunits of the branched-chain alpha-ketoacid dehydrogenase complex in Arabidopsis (2000), J. Biol. Chem., 275, 6007-6013.
[Hawes 1995] Hawes, J.W.; Schnepf, R.J.; Jenkins, A.E.; Shimomura, Y.; Popov, K.M.; Harris, R.A. Roles of amino acid residues surrounding phosphorylation site 1 and branched-chain alpha-ketoacid dehydrogenase (BCKDH) in catalysis and phosphorylation site recognition by BCKDH kinase (1995), J. Biol. Chem., 270, 31071-31076.
[Wynn 1998] Wynn, R.M.; Davie, J.R.; Chuang, J.L.; Cote, C.D.; Chuang, D.T. Impaired assembly of E1 decarboxylase of the branched-chain alpha-ketoacid dehydrogenase complex in type IA maple syrup urine disease (1998), J. Biol. Chem., 273, 13110-13118.
[Odessey 1982] Odessey, R. Purification of rat kidney branched-chain oxo acid dehydrogenase complex with endogenous kinase activity (1982), Biochem. J., 204, 353-356.
[Shiraki 2005] Shiraki, M.; Shimomura, Y.; Miwa, Y.; Fukushima, H.; Murakami, T.; Tamura, T.; Tamura, N.; Moriwaki, H. Activation of hepatic branched-chain alpha-keto acid dehydrogenase complex by tumor necrosis factor-alpha in rats (2005), Biochem. Biophys. Res. Commun., 328, 973-978.
[Naik 2002] Naik, M.T.; Chang, Y.C.; Huang, T.H. Folding kinetics of the lipoic acid-bearing domain of human mitochondrial branched chain alpha-ketoacid dehydrogenase complex (2002), FEBS Lett., 530, 133-138.
[Chang 2002] Chang, C.F.; Chou, H.T.; Chuang, J.L.; Chuang, D.T.; Huang, T.H. Solution structure and dynamics of the lipoic acid-bearing domain of human mitochondrial branched-chain alpha-keto acid dehydrogenase complex (2002), J. Biol. Chem., 277, 15865-15873.
[Wynn 2003] Wynn, R.M.; Machius, M.; Chuang, J.L.; Li, J.; Tomchick, D.R.; Chuang, D.T. Roles of His291-alpha and His146-beta' in the reductive acylation reaction catalyzed by human branched-chain alpha-ketoacid dehydrogenase: refined phosphorylation loop structure in the active site (2003), J. Biol. Chem., 278, 43402-43410.
[Li 2004] Li, J.; Wynn, R.M.; Machius, M.; Chuang, J.L.; Karthikeyan, S.; Tomchick, D.R.; Chuang, D.T. Cross-talk between thiamin diphosphate binding and phosphorylation loop conformation in human branched-chain alpha-keto acid decarboxylase/dehydrogenase (2004), J. Biol. Chem., 279, 32968-32978.
[Nakai 2004] Nakai, T.; Nakagawa, N.; Maoka, N.; Masui, R.; Kuramitsu, S.; Kamiya, N. Ligand-induced conformational changes and a reaction intermediate in branched-chain 2-oxo acid dehydrogenase (E1) from Thermus thermophilus HB8, as revealed by X-ray crystallography (2004), J. Mol. Biol., 337, 1011-1033.
[Li 2003] Li, L.; Thipyapong, P.; Breeden, D.C.; Steffens, J.C. Overexpression of a bacterial branched-chain alpha-keto acid dehydrogenase complex in Arabidopsis results in accumulation of branched-chain acyl-CoAs and alteration of free amino acid composition in seeds (2003), Plant Sci., 165, 1213-1219.
[Naik 2004] Naik, M.T.; Huang, T.H. Conformational stability and thermodynamic characterization of the lipoic acid bearing domain of human mitochondrial branched chain alpha-ketoacid dehydrogenase (2004), Protein Sci., 13, 2483-2492.
[Wynn 2004] Wynn, R.M.; Kato, M.; Machius, M.; Chuang, J.L.; Li, J.; Tomchick, D.R.; Chuang, D.T. Molecular mechanism for regulation of the human mitochondrial branched-chain alpha-ketoacid dehydrogenase complex by phosphorylation (2004), Structure, 12, 2185-2196.
[Murakami 2005] Murakami, T.; Matsuo, M.; Shimizu, A.; Shimomura, Y. Dissociation of branched-chain alpha-keto acid dehydrogenase kinase (BDK) from branched-chain alpha-keto acid dehydrogenase complex (BCKDC) by BDK inhibitors (2005), J. Nutr. Sci. Vitaminol., 51, 48-50.
[Nakai 2006] Nakai, N.; Shimomura, Y.; Tamura, T.; Tamura, N.; Hamada, K.; Kawano, F.; Ohira, Y. Leucine-induced activation of translational initiation is partly regulated by the branched-chain alpha-keto acid dehydrogenase complex in C2C12 cells (2006), Biochem. Biophys. Res. Commun., 343, 1244-1250.
[Mersey 2005] Mersey, B.D.; Jin, P.; Danner, D.J. Human microRNA (miR29b) expression controls the amount of branched chain alpha-ketoacid dehydrogenase complex in a cell (2005), Hum. Mol. Genet., 14, 3371-3377.
[Sprusansky 2005] Sprusansky, O.; Stirrett, K.; Skinner, D.; Denoya, C.; Westpheling, J. The bkdR gene of Streptomyces coelicolor is required for morphogenesis and antibiotic production and encodes a transcriptional regulator of a branched-chain amino acid dehydrogenase complex (2005), J. Bacteriol., 187, 664-671.
[Brosnan 2006] Brosnan, J.T.; Brosnan, M.E. Branched-chain amino acids: enzyme and substrate regulation (2006), J. Nutr., 136, 207S-211S.
[Shimomura 2006] Shimomura, Y.; Honda, T.; Shiraki, M.; Murakami, T.; Sato, J.; Kobayashi, H.; Mawatari, K.; Obayashi, M.; Harris, R.A. Branched-chain amino acid catabolism in exercise and liver disease (2006), J. Nutr., 136, 250S-253S.
[Machius 2006] Machius, M.; Wynn, R.M.; Chuang, J.L.; Li, J.; Kluger, R.; Yu, D.; Tomchick, D.R.; Brautigam, C.A.; Chuang, D.T. A versatile conformational switch regulates reactivity in human branched-chain alpha-ketoacid dehydrogenase (2006), Structure, 14, 287-298.
[Madhusudhan 2000] Madhusudhan, K.T.; Sokatch, J.R. Purification of branched-chain keto acid dehydrogenase regulator from Pseudomonas putida (2000), Methods Enzymol., 324, 329-335.
[Kang 2008] Kang, H.; Lee, S.K.; Cho, S.W.; Lee, S.H.; Kwack, K. Branched chain alpha-keto acid dehydrogenase, E1-beta subunit gene is associated with premature ovarian failure (2008), Fertil. Steril., 89, 728-731.
[Islam 2007] Islam, M.M.; Wallin, R.; Wynn, R.M.; Conway, M.; Fujii, H.; Mobley, J.A.; Chuang, D.T.; Hutson, S.M. A novel branched-chain amino acid metabolon. Protein-protein interactions in a supramolecular complex (2007), J. Biol. Chem., 282, 11893-11903.
[Li 2007] Li, J.; Machius, M.; Chuang, J.L.; Wynn, R.M.; Chuang, D.T. The two active sites in human branched-chain alpha-keto acid dehydrogenase operate independently without an obligatory alternating-site mechanism (2007), J. Biol. Chem., 282, 11904-11913.
[Matsumoto 2010] Matsumoto, H.; Akita, K.; Sakai, R.; Shimomura, Y. Analysis of branched-chain alpha-keto acid dehydrogenase complex activity in rat tissues using alpha-keto[1-13C]isocaproate as substrate (2010), Anal. Biochem., 399, 1-6.
[Skvorak 2009a] Skvorak, K.J. Animal models of maple syrup urine disease (2009), J. Inherit. Metab. Dis., 32, 229-246.
[Bajotto 2009] Bajotto, G.; Murakami, T.; Nagasaki, M.; Sato, Y.; Shimomura, Y. Decreased enzyme activity and contents of hepatic branched-chain alpha-keto acid dehydrogenase complex subunits in a rat model for type 2 diabetes mellitus (2009), Metab. Clin. Exp., 58, 1489-1495.
[Skvorak 2009b] Skvorak, K.J.; Paul, H.S.; Dorko, K.; Marongiu, F.; Ellis, E.; Chace, D.; Ferguson, C.; Gibson, K.M.; Homanics, G.E.; Strom, S.C. Hepatocyte transplantation improves phenotype and extends survival in a murine model of intermediate maple syrup urine disease (2009), Mol. Ther., 17, 1266-1273.
[Knapik-Czajka 2013] Knapik-Czajka, M. Stimulation of rat liver branched-chain alpha-keto acid dehydrogenase activity by low doses of bezafibrate (2013), Toxicology, 306, 101-107.
[Cole 2012] Cole, J.T.; Sweatt, A.J.; Hutson, S.M. Expression of mitochondrial branched-chain aminotransferase and alpha-keto-acid dehydrogenase in rat brain: implications for neurotransmitter metabolism (2012), Front. Neuroanat., 6, 18.
[Knapik-Czajka 2014] Knapik-Czajka, M. Simvastatin increases liver branched-chain alpha-ketoacid dehydrogenase activity in rats fed with low protein diet (2014), Toxicology, 325, 107-114.
[Tso 2013] Tso, S.C.; Qi, X.; Gui, W.J.; Chuang, J.L.; Morlock, L.K.; Wallace, A.L.; Ahmed, K.; Laxman, S.; Campeau, P.M.; Lee, B.H.; Hutson, S.M.; Tu, B.P.; Williams, N.S.; Tambar, U.K.; Wynn, R.M.; Chuang, D.T. Structure-based design and mechanisms of allosteric inhibitors for mitochondrial branched-chain alpha-ketoacid dehydrogenase kinase (2013), Proc. Natl. Acad. Sci. USA, 110, 9728-9733.
[Jia 2016] Jia, F.; Cui, M.; Than, M.T.; Han, M. Developmental defects of Caenorhabditis elegans lacking branched-chain alpha-ketoacid dehydrogenase are mainly caused by monomethyl branched-chain fatty acid deficiency (2016), J. Biol. Chem., 291, 2967-2973.
[Kumaran 2013] Kumaran, S.; Patel, M.S.; Jordan, F. Nuclear magnetic resonance approaches in the study of 2-oxo acid dehydrogenase multienzyme complexes - a literature review (2013), Molecules, 18, 11873-11903.
[Kadota 2013] Kadota, Y.; Toyoda, T.; Kitaura, Y.; Adams, S.H.; Shimomura, Y. Regulation of hepatic branched-chain alpha-ketoacid dehydrogenase complex in rats fed a high-fat diet (2013), Obes. Res. Clin. Pract., 7, e439-e444.
[Song 2015] Song, C.; Li, H.; Sheng, L.; Zhang, X. Characterization of the interaction between superoxide dismutase and 2-oxoisovalerate dehydrogenase (2015), Gene, 568, 1-7 .
[Knapik-Czajka 2021] Knapik-Czajka, M.; Jurczyk, M.; Bielen, J.; Aleksandrovych, V.; Gawedzka, A.; Stach, P.; Drag, J.; Gil, K. Effect of 5-fluorouracil on branched-chain alpha-keto acid dehydrogenase (BCKDH) complex in rats heart (2021), Folia Med. Crac., 61, 121-129 .
[Singh 2018] Singh, V.K.; Sirobhushanam, S.; Ring, R.P.; Singh, S.; Gatto, C.; Wilkinson, B.J. Roles of pyruvate dehydrogenase and branched-chain alpha-keto acid dehydrogenase in branched-chain membrane fatty acid levels and associated functions in Staphylococcus aureus (2018), J. Med. Microbiol., 67, 570-578 .
[Hull 2018] Hull, J.; Usmari Moraes, M.; Brookes, E.; Love, S.; Conway, M. Distribution of the branched-chain alpha-ketoacid dehydrogenase complex E1alpha subunit and glutamate dehydrogenase in the human brain and their role in neuro-metabolism (2018), Neurochem. Int., 112, 49-58 .